2,2',4,4'-tetrabromodiphenyl ether (part 2 of 3)
Mus musculus, Comparative Toxicogenomics Database, MeSH C511295

- [Flame Retardants results in increased abundance of 2,2',4,4'-tetrabromodiphenyl ether] which results in increased expression of DUSP4 mRNA (PMID 38995820)
- [Flame Retardants results in increased abundance of 2,2',4,4'-tetrabromodiphenyl ether] which results in decreased expression of DYSF mRNA (PMID 38995820)
- [Flame Retardants results in increased abundance of 2,2',4,4'-tetrabromodiphenyl ether] which results in decreased expression of ECM1 mRNA (PMID 38995820)
- [Flame Retardants results in increased abundance of 2,2',4,4'-tetrabromodiphenyl ether] which results in decreased expression of EFEMP1 mRNA (PMID 38995820)
- 2,2',4,4'-tetrabromodiphenyl ether metabolite inhibits the reaction [[EGF protein co-treated with FGF2 protein] results in increased phosphorylation of and results in increased activity of MAPK7 protein] (PMID 23564643)
- [Flame Retardants results in increased abundance of 2,2',4,4'-tetrabromodiphenyl ether] which results in decreased expression of EGR3 mRNA (PMID 38995820)
- [Flame Retardants results in increased abundance of 2,2',4,4'-tetrabromodiphenyl ether] which results in decreased expression of EHD2 mRNA (PMID 38995820)
- [Flame Retardants results in increased abundance of 2,2',4,4'-tetrabromodiphenyl ether] which results in decreased expression of EHD4 mRNA (PMID 38995820)
- [2,2',4,4'-tetrabromodiphenyl ether co-treated with Ceruletide] results in increased expression of and results in increased phosphorylation of EIF2AK3 protein (PMID 38407484)
- epoxomicin inhibits the reaction [troxerutin inhibits the reaction [2,2',4,4'-tetrabromodiphenyl ether results in increased phosphorylation of EIF2AK3 protein]] (PMID 25639565)
- troxerutin inhibits the reaction [2,2',4,4'-tetrabromodiphenyl ether results in increased phosphorylation of EIF2AK3 protein] (PMID 25639565)
- epoxomicin inhibits the reaction [troxerutin inhibits the reaction [2,2',4,4'-tetrabromodiphenyl ether results in increased phosphorylation of EIF2S1 protein]] (PMID 25639565)
- troxerutin inhibits the reaction [2,2',4,4'-tetrabromodiphenyl ether results in increased phosphorylation of EIF2S1 protein] (PMID 25639565)
- [Flame Retardants results in increased abundance of 2,2',4,4'-tetrabromodiphenyl ether] which results in decreased expression of ELK3 mRNA (PMID 38995820)
- [Flame Retardants results in increased abundance of 2,2',4,4'-tetrabromodiphenyl ether] which results in decreased expression of EMILIN1 mRNA (PMID 38995820)
- epoxomicin inhibits the reaction [troxerutin inhibits the reaction [2,2',4,4'-tetrabromodiphenyl ether results in increased phosphorylation of ERN1 protein]] (PMID 25639565)
- troxerutin inhibits the reaction [2,2',4,4'-tetrabromodiphenyl ether results in increased phosphorylation of ERN1 protein] (PMID 25639565)
- ESR1 gene mutant form inhibits the reaction [2,2',4,4'-tetrabromodiphenyl ether results in decreased expression of NPY mRNA] (PMID 29112739)
- ESR1 gene mutant form inhibits the reaction [2,2',4,4'-tetrabromodiphenyl ether results in increased expression of GHSR mRNA] (PMID 29112739)
- ESR1 gene mutant form inhibits the reaction [2,2',4,4'-tetrabromodiphenyl ether results in increased expression of INSR mRNA] (PMID 29112739)
- ESR1 gene mutant form inhibits the reaction [2,2',4,4'-tetrabromodiphenyl ether results in increased expression of KCNQ2 mRNA] (PMID 29112739)
- ESR1 gene mutant form inhibits the reaction [2,2',4,4'-tetrabromodiphenyl ether results in increased expression of LEPR mRNA] (PMID 29112739)
- ESR1 gene mutant form inhibits the reaction [2,2',4,4'-tetrabromodiphenyl ether results in increased expression of PPARG mRNA] (PMID 29112739)
- ESR1 gene mutant form inhibits the reaction [2,2',4,4'-tetrabromodiphenyl ether results in increased expression of SLC51B mRNA] (PMID 29112739)
- ESR1 gene mutant form results in decreased susceptibility to 2,2',4,4'-tetrabromodiphenyl ether (PMID 29112739)
- [Flame Retardants results in increased abundance of 2,2',4,4'-tetrabromodiphenyl ether] which results in increased expression of EZR mRNA (PMID 38995820)
- [Flame Retardants results in increased abundance of 2,2',4,4'-tetrabromodiphenyl ether] which results in decreased expression of FARP1 mRNA (PMID 38995820)
- [Dietary Fats co-treated with 2,2',4,4'-tetrabromodiphenyl ether] results in increased expression of FASN mRNA (PMID 29523931)
- [Flame Retardants results in increased abundance of 2,2',4,4'-tetrabromodiphenyl ether] which results in decreased expression of FBN1 mRNA (PMID 38995820)
- [Flame Retardants results in increased abundance of 2,2',4,4'-tetrabromodiphenyl ether] which results in decreased expression of FGF7 mRNA (PMID 38995820)
- [Flame Retardants results in increased abundance of 2,2',4,4'-tetrabromodiphenyl ether] which results in increased expression of FGFR1 mRNA (PMID 38995820)
- [Flame Retardants results in increased abundance of 2,2',4,4'-tetrabromodiphenyl ether] which results in increased expression of FIRRE mRNA (PMID 38995820)
- [Flame Retardants results in increased abundance of 2,2',4,4'-tetrabromodiphenyl ether] which results in increased expression of FLCN mRNA (PMID 38995820)
- [Flame Retardants results in increased abundance of 2,2',4,4'-tetrabromodiphenyl ether] which results in increased expression of FNIP1 mRNA (PMID 38995820)
- [Flame Retardants results in increased abundance of 2,2',4,4'-tetrabromodiphenyl ether] which results in increased expression of FNIP2 mRNA (PMID 38995820)
- [Flame Retardants results in increased abundance of 2,2',4,4'-tetrabromodiphenyl ether] which results in increased expression of FOCAD mRNA (PMID 38995820)
- [Flame Retardants results in increased abundance of 2,2',4,4'-tetrabromodiphenyl ether] which results in decreased expression of FRMD6 mRNA (PMID 38995820)
- [Flame Retardants results in increased abundance of 2,2',4,4'-tetrabromodiphenyl ether] which results in increased expression of FRRS1 mRNA (PMID 38995820)
- [Flame Retardants results in increased abundance of 2,2',4,4'-tetrabromodiphenyl ether] which results in decreased expression of FSTL1 mRNA (PMID 38995820)
- [Flame Retardants results in increased abundance of 2,2',4,4'-tetrabromodiphenyl ether] which results in increased expression of FTH1 mRNA (PMID 38995820)
- [Flame Retardants results in increased abundance of 2,2',4,4'-tetrabromodiphenyl ether] which results in increased expression of FTL1 mRNA (PMID 38995820)
- [Flame Retardants results in increased abundance of 2,2',4,4'-tetrabromodiphenyl ether] which results in increased expression of FZD5 mRNA (PMID 38995820)
- [Flame Retardants results in increased abundance of 2,2',4,4'-tetrabromodiphenyl ether] which results in increased expression of GAA mRNA (PMID 38995820)
- [Flame Retardants results in increased abundance of 2,2',4,4'-tetrabromodiphenyl ether] which results in increased expression of GABARAPL1 mRNA (PMID 38995820)
- [Flame Retardants results in increased abundance of 2,2',4,4'-tetrabromodiphenyl ether] which results in increased expression of GALC mRNA (PMID 38995820)
- [Flame Retardants results in increased abundance of 2,2',4,4'-tetrabromodiphenyl ether] which results in increased expression of GASK1B mRNA (PMID 38995820)
- [Flame Retardants results in increased abundance of 2,2',4,4'-tetrabromodiphenyl ether] which results in increased expression of GBA mRNA (PMID 38995820)
- [Flame Retardants results in increased abundance of 2,2',4,4'-tetrabromodiphenyl ether] which results in increased expression of GDNF mRNA (PMID 38995820)
- [Flame Retardants results in increased abundance of 2,2',4,4'-tetrabromodiphenyl ether] which results in increased expression of GDPD1 mRNA (PMID 38995820)
- [Flame Retardants results in increased abundance of 2,2',4,4'-tetrabromodiphenyl ether] which results in increased expression of GGA2 mRNA (PMID 38995820)
- [2,2',4,4'-tetrabromodiphenyl ether co-treated with Thyroxine] results in increased expression of GH mRNA (PMID 27420076)
- [Flame Retardants results in increased abundance of 2,2',4,4'-tetrabromodiphenyl ether] which results in increased expression of GLA mRNA (PMID 38995820)
- [Flame Retardants results in increased abundance of 2,2',4,4'-tetrabromodiphenyl ether] which results in increased expression of GLMP mRNA (PMID 38995820)
- [Flame Retardants results in increased abundance of 2,2',4,4'-tetrabromodiphenyl ether] which results in increased expression of GNPDA1 mRNA (PMID 38995820)
- [Flame Retardants results in increased abundance of 2,2',4,4'-tetrabromodiphenyl ether] which results in increased expression of GNS mRNA (PMID 38995820)
- [Flame Retardants results in increased abundance of 2,2',4,4'-tetrabromodiphenyl ether] which results in increased expression of GOLGA4 mRNA (PMID 38995820)
- [2,2',4,4'-tetrabromodiphenyl ether co-treated with Dietary Fats] results in increased activity of GPT protein (PMID 29523931)
- [Flame Retardants results in increased abundance of 2,2',4,4'-tetrabromodiphenyl ether] which results in decreased expression of GRAMD4 mRNA (PMID 38995820)
- [Flame Retardants results in increased abundance of 2,2',4,4'-tetrabromodiphenyl ether] which results in increased expression of GRINA mRNA (PMID 38995820)
- [Flame Retardants results in increased abundance of 2,2',4,4'-tetrabromodiphenyl ether] which results in increased expression of GRN mRNA (PMID 38995820)
- [Flame Retardants results in increased abundance of 2,2',4,4'-tetrabromodiphenyl ether] which results in decreased expression of HDAC7 mRNA (PMID 38995820)
- [Flame Retardants results in increased abundance of 2,2',4,4'-tetrabromodiphenyl ether] which results in increased expression of HELQ mRNA (PMID 38995820)
- [Flame Retardants results in increased abundance of 2,2',4,4'-tetrabromodiphenyl ether] which results in increased expression of HEXA mRNA (PMID 38995820)
- [Flame Retardants results in increased abundance of 2,2',4,4'-tetrabromodiphenyl ether] which results in increased expression of HMOX1 mRNA (PMID 38995820)
- [Flame Retardants results in increased abundance of 2,2',4,4'-tetrabromodiphenyl ether] which results in increased expression of HS1BP3 mRNA (PMID 38995820)
- [Flame Retardants results in increased abundance of 2,2',4,4'-tetrabromodiphenyl ether] which results in increased expression of HSDL1 mRNA (PMID 38995820)
- [Flame Retardants results in increased abundance of 2,2',4,4'-tetrabromodiphenyl ether] which results in decreased expression of IFI202B mRNA (PMID 38995820)
- [Flame Retardants results in increased abundance of 2,2',4,4'-tetrabromodiphenyl ether] which results in decreased expression of IFI204 mRNA (PMID 38995820)
- [Flame Retardants results in increased abundance of 2,2',4,4'-tetrabromodiphenyl ether] which results in decreased expression of IGF1 mRNA (PMID 38995820)
- [Flame Retardants results in increased abundance of 2,2',4,4'-tetrabromodiphenyl ether] which results in decreased expression of IGFBP4 mRNA (PMID 38995820)
- [Cadmium co-treated with 2,2',4,4'-tetrabromodiphenyl ether] results in decreased expression of IL10 protein (PMID 37357614)
- 2,2',4,4'-tetrabromodiphenyl ether promotes the reaction [Cadmium results in increased expression of IL1B protein] (PMID 37357614)
- Cadmium promotes the reaction [2,2',4,4'-tetrabromodiphenyl ether results in increased expression of IL1B protein] (PMID 37357614)
- [Flame Retardants results in increased abundance of 2,2',4,4'-tetrabromodiphenyl ether] which results in decreased expression of ISG15 mRNA (PMID 38995820)
- [Flame Retardants results in increased abundance of 2,2',4,4'-tetrabromodiphenyl ether] which results in increased expression of ITGB2 mRNA (PMID 38995820)
- [Flame Retardants results in increased abundance of 2,2',4,4'-tetrabromodiphenyl ether] which results in decreased expression of ITGB5 mRNA (PMID 38995820)
- [Flame Retardants results in increased abundance of 2,2',4,4'-tetrabromodiphenyl ether] which results in increased expression of ITPK1 mRNA (PMID 38995820)
- [Flame Retardants results in increased abundance of 2,2',4,4'-tetrabromodiphenyl ether] which results in decreased expression of JUNB mRNA (PMID 38995820)
- [Flame Retardants results in increased abundance of 2,2',4,4'-tetrabromodiphenyl ether] which results in decreased expression of KCNA4 mRNA (PMID 38995820)
- [Flame Retardants results in increased abundance of 2,2',4,4'-tetrabromodiphenyl ether] which results in decreased expression of KDELR2 mRNA (PMID 38995820)
- [Flame Retardants results in increased abundance of 2,2',4,4'-tetrabromodiphenyl ether] which results in increased expression of KIF21A mRNA (PMID 38995820)
- [Flame Retardants results in increased abundance of 2,2',4,4'-tetrabromodiphenyl ether] which results in increased expression of LAMP1 mRNA (PMID 38995820)
- [Flame Retardants results in increased abundance of 2,2',4,4'-tetrabromodiphenyl ether] which results in decreased expression of LBH mRNA (PMID 38995820)
- [Flame Retardants results in increased abundance of 2,2',4,4'-tetrabromodiphenyl ether] which results in decreased expression of LCLAT1 mRNA (PMID 38995820)
- [Flame Retardants results in increased abundance of 2,2',4,4'-tetrabromodiphenyl ether] which results in decreased expression of LDLRAD4 mRNA (PMID 38995820)
- [Flame Retardants results in increased abundance of 2,2',4,4'-tetrabromodiphenyl ether] which results in increased expression of LGALS3 mRNA (PMID 38995820)
- [Flame Retardants results in increased abundance of 2,2',4,4'-tetrabromodiphenyl ether] which results in decreased expression of LOXL1 mRNA (PMID 38995820)
- [Flame Retardants results in increased abundance of 2,2',4,4'-tetrabromodiphenyl ether] which results in increased expression of LPAR2 mRNA (PMID 38995820)
- [Flame Retardants results in increased abundance of 2,2',4,4'-tetrabromodiphenyl ether] which results in decreased expression of LPCAT1 mRNA (PMID 38995820)
- [Flame Retardants results in increased abundance of 2,2',4,4'-tetrabromodiphenyl ether] which results in decreased expression of LRIG1 mRNA (PMID 38995820)
- [Flame Retardants results in increased abundance of 2,2',4,4'-tetrabromodiphenyl ether] which results in decreased expression of LRRCC1 mRNA (PMID 38995820)
- [Flame Retardants results in increased abundance of 2,2',4,4'-tetrabromodiphenyl ether] which results in decreased expression of MAGED1 mRNA (PMID 38995820)
- [Flame Retardants results in increased abundance of 2,2',4,4'-tetrabromodiphenyl ether] which results in decreased expression of MAN1A2 mRNA (PMID 38995820)
- [Flame Retardants results in increased abundance of 2,2',4,4'-tetrabromodiphenyl ether] which results in increased expression of MAN2B1 mRNA (PMID 38995820)
- [Flame Retardants results in increased abundance of 2,2',4,4'-tetrabromodiphenyl ether] which results in increased expression of MAOA mRNA (PMID 38995820)
- [Flame Retardants results in increased abundance of 2,2',4,4'-tetrabromodiphenyl ether] which results in increased cleavage of MAP1LC3A protein (PMID 38995820)
- troxerutin inhibits the reaction [2,2',4,4'-tetrabromodiphenyl ether results in increased expression of MAP3K5 protein] (PMID 25639565)
- 2,2',4,4'-tetrabromodiphenyl ether metabolite inhibits the reaction [NTF3 protein results in increased phosphorylation of and results in increased activity of MAPK7 protein] (PMID 23564643)
- [2,2',4,4'-tetrabromodiphenyl ether co-treated with Ceruletide] results in increased expression of and results in increased phosphorylation of MAPK8 protein (PMID 38407484)
- [Flame Retardants results in increased abundance of 2,2',4,4'-tetrabromodiphenyl ether] which results in increased expression of MCOLN1 mRNA (PMID 38995820)
- MECP2 affects the susceptibility to 2,2',4,4'-tetrabromodiphenyl ether (PMID 22343140)
- [Flame Retardants results in increased abundance of 2,2',4,4'-tetrabromodiphenyl ether] which results in decreased expression of MEDAG mRNA (PMID 38995820)
- [Flame Retardants results in increased abundance of 2,2',4,4'-tetrabromodiphenyl ether] which results in decreased expression of MFAP5 mRNA (PMID 38995820)
- [Flame Retardants results in increased abundance of 2,2',4,4'-tetrabromodiphenyl ether] which results in increased expression of MFSD1 mRNA (PMID 38995820)
- [Flame Retardants results in increased abundance of 2,2',4,4'-tetrabromodiphenyl ether] which results in increased expression of MGAT4B mRNA (PMID 38995820)
- [Flame Retardants results in increased abundance of 2,2',4,4'-tetrabromodiphenyl ether] which results in decreased expression of MIDN mRNA (PMID 38995820)
- [Flame Retardants results in increased abundance of 2,2',4,4'-tetrabromodiphenyl ether] which results in decreased expression of MIR22HG mRNA (PMID 38995820)
- [Flame Retardants results in increased abundance of 2,2',4,4'-tetrabromodiphenyl ether] which results in decreased expression of MOB3A mRNA (PMID 38995820)
- [Dietary Fats co-treated with 2,2',4,4'-tetrabromodiphenyl ether] results in increased expression of MOGAT1 mRNA (PMID 29523931)
- [Flame Retardants results in increased abundance of 2,2',4,4'-tetrabromodiphenyl ether] which results in increased expression of MORC4 mRNA (PMID 38995820)
- [Flame Retardants results in increased abundance of 2,2',4,4'-tetrabromodiphenyl ether] which results in decreased expression of MRGPRF mRNA (PMID 38995820)
- [Flame Retardants results in increased abundance of 2,2',4,4'-tetrabromodiphenyl ether] which results in increased expression of MROH1 mRNA (PMID 38995820)
- [Flame Retardants results in increased abundance of 2,2',4,4'-tetrabromodiphenyl ether] which results in increased expression of MTUS1 mRNA (PMID 38995820)
- [Flame Retardants results in increased abundance of 2,2',4,4'-tetrabromodiphenyl ether] which results in increased expression of MVD mRNA (PMID 38995820)
- [Flame Retardants results in increased abundance of 2,2',4,4'-tetrabromodiphenyl ether] which results in decreased expression of MYCBP mRNA (PMID 38995820)
- [Flame Retardants results in increased abundance of 2,2',4,4'-tetrabromodiphenyl ether] which results in increased expression of MYO5A mRNA (PMID 38995820)
- [Flame Retardants results in increased abundance of 2,2',4,4'-tetrabromodiphenyl ether] which results in increased expression of NAV2 mRNA (PMID 38995820)
- [Flame Retardants results in increased abundance of 2,2',4,4'-tetrabromodiphenyl ether] which results in increased expression of NCEH1 mRNA (PMID 38995820)
- [Flame Retardants results in increased abundance of 2,2',4,4'-tetrabromodiphenyl ether] which results in decreased expression of NEDD9 mRNA (PMID 38995820)
- [Flame Retardants results in increased abundance of 2,2',4,4'-tetrabromodiphenyl ether] which results in increased expression of NEU1 mRNA (PMID 38995820)
- [Flame Retardants results in increased abundance of 2,2',4,4'-tetrabromodiphenyl ether] which results in increased expression of NHLRC3 mRNA (PMID 38995820)
- [Flame Retardants results in increased abundance of 2,2',4,4'-tetrabromodiphenyl ether] which results in decreased expression of NPAS4 mRNA (PMID 38995820)
- [Flame Retardants results in increased abundance of 2,2',4,4'-tetrabromodiphenyl ether] which results in increased expression of NPC1 mRNA (PMID 38995820)
- [Flame Retardants results in increased abundance of 2,2',4,4'-tetrabromodiphenyl ether] which results in decreased expression of NR2F2 mRNA (PMID 38995820)
- [Flame Retardants results in increased abundance of 2,2',4,4'-tetrabromodiphenyl ether] which results in decreased expression of NRP1 mRNA (PMID 38995820)
- [Flame Retardants results in increased abundance of 2,2',4,4'-tetrabromodiphenyl ether] which results in decreased expression of OAS3 mRNA (PMID 38995820)
- [Flame Retardants results in increased abundance of 2,2',4,4'-tetrabromodiphenyl ether] which results in increased expression of OGDHL mRNA (PMID 38995820)
- [Flame Retardants results in increased abundance of 2,2',4,4'-tetrabromodiphenyl ether] which results in decreased expression of OLFML3 mRNA (PMID 38995820)
- [Flame Retardants results in increased abundance of 2,2',4,4'-tetrabromodiphenyl ether] which results in decreased expression of OSTC mRNA (PMID 38995820)
- [Flame Retardants results in increased abundance of 2,2',4,4'-tetrabromodiphenyl ether] which results in increased expression of OTUD3 mRNA (PMID 38995820)
- [Flame Retardants results in increased abundance of 2,2',4,4'-tetrabromodiphenyl ether] which results in increased expression of PACS2 mRNA (PMID 38995820)
- [Flame Retardants results in increased abundance of 2,2',4,4'-tetrabromodiphenyl ether] which results in decreased expression of PALLD mRNA (PMID 38995820)
- [Flame Retardants results in increased abundance of 2,2',4,4'-tetrabromodiphenyl ether] which results in increased expression of PARVB mRNA (PMID 38995820)
- [Flame Retardants results in increased abundance of 2,2',4,4'-tetrabromodiphenyl ether] which results in increased expression of PATL1 mRNA (PMID 38995820)
- [Flame Retardants results in increased abundance of 2,2',4,4'-tetrabromodiphenyl ether] which results in decreased expression of PCDH18 mRNA (PMID 38995820)
- [Flame Retardants results in increased abundance of 2,2',4,4'-tetrabromodiphenyl ether] which results in decreased expression of PCDH19 mRNA (PMID 38995820)
- [Flame Retardants results in increased abundance of 2,2',4,4'-tetrabromodiphenyl ether] which results in decreased expression of PDE4B mRNA (PMID 38995820)
- [Flame Retardants results in increased abundance of 2,2',4,4'-tetrabromodiphenyl ether] which results in increased expression of PHOSPHO1 mRNA (PMID 38995820)
- [Flame Retardants results in increased abundance of 2,2',4,4'-tetrabromodiphenyl ether] which results in decreased expression of PIK3R1 mRNA (PMID 38995820)
- [Flame Retardants results in increased abundance of 2,2',4,4'-tetrabromodiphenyl ether] which results in decreased expression of PIK3R3 mRNA (PMID 38995820)
- [Flame Retardants results in increased abundance of 2,2',4,4'-tetrabromodiphenyl ether] which results in increased expression of PIK3R5 mRNA (PMID 38995820)
- [Flame Retardants results in increased abundance of 2,2',4,4'-tetrabromodiphenyl ether] which results in increased expression of PIM1 mRNA (PMID 38995820)
- [Flame Retardants results in increased abundance of 2,2',4,4'-tetrabromodiphenyl ether] which results in increased expression of PKN1 mRNA (PMID 38995820)
- [Flame Retardants results in increased abundance of 2,2',4,4'-tetrabromodiphenyl ether] which results in decreased expression of PLCD1 mRNA (PMID 38995820)
- [Flame Retardants results in increased abundance of 2,2',4,4'-tetrabromodiphenyl ether] which results in increased expression of PLIN2 mRNA (PMID 38995820)
- [Flame Retardants results in increased abundance of 2,2',4,4'-tetrabromodiphenyl ether] which results in decreased expression of PMEPA1 mRNA (PMID 38995820)
- [Flame Retardants results in increased abundance of 2,2',4,4'-tetrabromodiphenyl ether] which results in increased expression of PMM1 mRNA (PMID 38995820)
- Dietary Fats inhibits the reaction [2,2',4,4'-tetrabromodiphenyl ether results in increased expression of PPARA mRNA] (PMID 29523931)
- 2,2',4,4'-tetrabromodiphenyl ether promotes the reaction [Dietary Fats results in increased expression of PPARG mRNA] (PMID 29523931)
- Dietary Fats promotes the reaction [2,2',4,4'-tetrabromodiphenyl ether results in increased expression of PPARG mRNA] (PMID 29523931)
- [Flame Retardants results in increased abundance of 2,2',4,4'-tetrabromodiphenyl ether] which results in increased expression of PPARGC1B mRNA (PMID 38995820)
- troxerutin inhibits the reaction [2,2',4,4'-tetrabromodiphenyl ether results in increased expression of PPP1R15A protein] (PMID 25639565)
- [Flame Retardants results in increased abundance of 2,2',4,4'-tetrabromodiphenyl ether] which results in decreased expression of PRKAR2B mRNA (PMID 38995820)
- [Flame Retardants results in increased abundance of 2,2',4,4'-tetrabromodiphenyl ether] which results in decreased expression of PRKCA mRNA (PMID 38995820)
- [Flame Retardants results in increased abundance of 2,2',4,4'-tetrabromodiphenyl ether] which results in decreased expression of PRKG2 mRNA (PMID 38995820)
- [Flame Retardants results in increased abundance of 2,2',4,4'-tetrabromodiphenyl ether] which results in decreased expression of PRRX1 mRNA (PMID 38995820)
- [Flame Retardants results in increased abundance of 2,2',4,4'-tetrabromodiphenyl ether] which results in increased expression of PSAP mRNA (PMID 38995820)
- troxerutin inhibits the reaction [2,2',4,4'-tetrabromodiphenyl ether results in increased expression of PSMA6 mRNA] (PMID 25639565)
- troxerutin inhibits the reaction [2,2',4,4'-tetrabromodiphenyl ether results in increased expression of PSMB5 mRNA] (PMID 25639565)
- troxerutin inhibits the reaction [2,2',4,4'-tetrabromodiphenyl ether results in increased expression of PSMB6 mRNA] (PMID 25639565)
- troxerutin inhibits the reaction [2,2',4,4'-tetrabromodiphenyl ether results in increased expression of PSMB7 mRNA] (PMID 25639565)
- troxerutin inhibits the reaction [2,2',4,4'-tetrabromodiphenyl ether results in increased expression of PSMC5 mRNA] (PMID 25639565)
- troxerutin inhibits the reaction [2,2',4,4'-tetrabromodiphenyl ether results in increased expression of PSMD11 mRNA] (PMID 25639565)
- [Flame Retardants results in increased abundance of 2,2',4,4'-tetrabromodiphenyl ether] which results in decreased expression of PSME2 mRNA (PMID 38995820)
- [Flame Retardants results in increased abundance of 2,2',4,4'-tetrabromodiphenyl ether] which results in increased expression of RAB3GAP2 mRNA (PMID 38995820)
- [Flame Retardants results in increased abundance of 2,2',4,4'-tetrabromodiphenyl ether] which results in increased expression of RERE mRNA (PMID 38995820)
- [Flame Retardants results in increased abundance of 2,2',4,4'-tetrabromodiphenyl ether] which results in increased expression of RETREG1 mRNA (PMID 38995820)
- [Flame Retardants results in increased abundance of 2,2',4,4'-tetrabromodiphenyl ether] which results in decreased expression of RGMA mRNA (PMID 38995820)
- [Flame Retardants results in increased abundance of 2,2',4,4'-tetrabromodiphenyl ether] which results in decreased expression of RNF145 mRNA (PMID 38995820)
- [Flame Retardants results in increased abundance of 2,2',4,4'-tetrabromodiphenyl ether] which results in increased expression of RRAGC mRNA (PMID 38995820)
- [Flame Retardants results in increased abundance of 2,2',4,4'-tetrabromodiphenyl ether] which results in increased expression of RUSC2 mRNA (PMID 38995820)
- [Flame Retardants results in increased abundance of 2,2',4,4'-tetrabromodiphenyl ether] which results in decreased expression of SAMD9L mRNA (PMID 38995820)
- [Flame Retardants results in increased abundance of 2,2',4,4'-tetrabromodiphenyl ether] which results in decreased expression of SARDH mRNA (PMID 38995820)
- [Flame Retardants results in increased abundance of 2,2',4,4'-tetrabromodiphenyl ether] which results in increased expression of SARS mRNA (PMID 38995820)
- [Flame Retardants results in increased abundance of 2,2',4,4'-tetrabromodiphenyl ether] which results in increased expression of SCPEP1 mRNA (PMID 38995820)
- [Flame Retardants results in increased abundance of 2,2',4,4'-tetrabromodiphenyl ether] which results in decreased expression of SEC16B mRNA (PMID 38995820)
- [Flame Retardants results in increased abundance of 2,2',4,4'-tetrabromodiphenyl ether] which results in increased expression of SERAC1 mRNA (PMID 38995820)
- [Flame Retardants results in increased abundance of 2,2',4,4'-tetrabromodiphenyl ether] which results in decreased expression of SERPINH1 mRNA (PMID 38995820)
- [Flame Retardants results in increased abundance of 2,2',4,4'-tetrabromodiphenyl ether] which results in increased expression of SGPL1 mRNA (PMID 38995820)
- [Flame Retardants results in increased abundance of 2,2',4,4'-tetrabromodiphenyl ether] which results in decreased expression of SH3PXD2A mRNA (PMID 38995820)
- [Flame Retardants results in increased abundance of 2,2',4,4'-tetrabromodiphenyl ether] which results in decreased expression of SH3PXD2B mRNA (PMID 38995820)
- [Flame Retardants results in increased abundance of 2,2',4,4'-tetrabromodiphenyl ether] which results in increased expression of SIRT2 mRNA (PMID 38995820)
- [Flame Retardants results in increased abundance of 2,2',4,4'-tetrabromodiphenyl ether] which results in increased expression of SLC25A37 mRNA (PMID 38995820)
- [Flame Retardants results in increased abundance of 2,2',4,4'-tetrabromodiphenyl ether] which results in decreased expression of SLC38A4 mRNA (PMID 38995820)
- [Flame Retardants results in increased abundance of 2,2',4,4'-tetrabromodiphenyl ether] which results in increased expression of SLC38A7 mRNA (PMID 38995820)
- [Flame Retardants results in increased abundance of 2,2',4,4'-tetrabromodiphenyl ether] which results in increased expression of SLC6A8 mRNA (PMID 38995820)
- SLCO1A4 protein results in increased uptake of 2,2',4,4'-tetrabromodiphenyl ether (PMID 21884716)
- SLCO1B2 protein results in increased uptake of 2,2',4,4'-tetrabromodiphenyl ether (PMID 21884716)
- SLCO2B1 protein results in increased uptake of 2,2',4,4'-tetrabromodiphenyl ether (PMID 21884716)
